A compound

## Properties
* Formula: C20H22O7
* Exact mass: 374.1366
* Mol weight: 374.38

## Classification
* Phytochemical compounds > Terpenoids > Diterpenoids (C20) > Clerodanes

The compound described above: Chasmanthin
KEGG compound C09073

## Cross-references
* CAS: 20379-19-5
* PubChem: 11265
* ChEBI: 3581
* KNApSAcK: C00003413
* NIKKAJI: J16.609J
